MNXR160443: Omega-3 desaturase (20:5(5Z,8Z,11Z,14Z,17Z)/20:4(8Z,11Z,14Z,17Z))(PC sn-2)

Reaction: Phosphatidylcholine(20:5(5Z,8Z,11Z,14Z,17Z)/20:4(8Z,11Z,14Z,17Z)) + 2 Ferrocytochrome b5 + 2 NAD(+) + 2 H2O = Phosphatidylcholine(20:5(5Z,8Z,11Z,14Z,17Z)/20:3(8Z,11Z,14Z)) + 2 NADH + 2 Ferricytochrome b5 + O2
Not balanced or not checked.
Compounds:
- Phosphatidylcholine(20:5(5Z,8Z,11Z,14Z,17Z)/20:4(8Z,11Z,14Z,17Z)) (MNXM1093803; biggM:pc205n3203n3)
- Ferrocytochrome b5 (MNXM726614; biggM:focytb5)
- NAD(+) (MNXM8; chebi:57540), C21H26N7O14P2, charge -1, SMILES NC(=O)C1=CC=C[N+]([C@@H]2O[C@H](COP(=O)([O-])OP(=O)([O-])OC[C@H]3O[C@@H](N4C=NC5=C4N=CN=C5N)[C@H](O)[C@@H]3O)[C@@H](O)[C@H]2O)=C1
- H2O (WATER; mnx:WATER), H2O, charge 0, SMILES [H]O[H]
- Phosphatidylcholine(20:5(5Z,8Z,11Z,14Z,17Z)/20:3(8Z,11Z,14Z)) (MNXM1093804; biggM:pc205n3203n6)
- NADH (MNXM10; chebi:57945), C21H27N7O14P2, charge -2, SMILES NC(=O)C1=CN([C@@H]2O[C@H](COP(=O)([O-])OP(=O)([O-])OC[C@H]3O[C@@H](N4C=NC5=C4N=CN=C5N)[C@H](O)[C@@H]3O)[C@@H](O)[C@H]2O)C=CC1
- Ferricytochrome b5 (MNXM726596; biggM:ficytb5)
- O2 (MNXM735438; chebi:15379), O2, charge 0, SMILES O=O

The same reaction in each source database:
- BiGG PCW3DS_EPA_ETA_sn2_c (Omega-3 desaturase (20:5(5Z,8Z,11Z,14Z,17Z)/20:4(8Z,11Z,14Z,17Z))(PC sn-2)): 2 H2O H2O + 2 Nicotinamide adenine dinucleotide + 2 Ferrocytochrome b5 + Phosphatidylcholine(20:5(5Z,8Z,11Z,14Z,17Z)/20:4(8Z,11Z,14Z,17Z)) = 2 Nicotinamide adenine dinucleotide - reduced + O2 O2 + 2 Ferricytochrome b5 + Phosphatidylcholine(20:5(5Z,8Z,11Z,14Z,17Z)/20:3(8Z,11Z,14Z))
